TP53BP1
Organism: Homo sapiens

Complexes listed under this subunit:
1. TP53BP1 x2, NUDT16 x2 [PDB; PDB:6co2]
2. TP53BP1, TOPBP1 x2 [PDB; PDB:6rmm, PDB:6rml]
3. SPOP x2, TP53BP1 x2 [PDB; PDB:7lin, PDB:7lio]
4. TP53BP1, NUDT16L1 x2 [PDB; PDB:6co1, PDB:5zcj]
5. B4DV12, TP53BP1 [PDB; PDB:8svh, PDB:8svi, PDB:8svj, PDB:8svg]
6. TP53BP1 x10 [PDB; PDB:6mxz, PDB:6upt, PDB:6mxy, PDB:8f0w, PDB:6vip, PDB:8eom, PDB:6mxx, PDB:6my0]